Organism: Granulibacter bethesdensis CGDNIH1
EC: 2.5.1.55
Domains: DAHP_synth_1 (PF00793)

Associated metabolites
Lipopolysaccharide

Pathways
3-deoxy-D-manno-octulosonate biosynthesis; Lipopolysaccharide biosynthesis (map00540)

Gene Ontology
Biological process: keto-3-deoxy-D-manno-octulosonic acid biosynthetic process
Cellular component: cytoplasm
Molecular function: 3-deoxy-8-phosphooctulonate synthase activity

References
PMID 17827295

Protein: 2-dehydro-3-deoxyphosphooctonate aldolase (gene KDSA, UniProt Q0BTX5, HMDBP13835); also called 3-deoxy-D-manno-octulosonic acid 8-phosphate synthase, KDO-8-phosphate synthase, Phospho-2-dehydro-3-deoxyoctonate aldolase, KDO 8-P synthase, KDOPS